Protein complexes predicted from mass spectrometry experiments, hu.MAP 3.0, confidence level 3 of 6 (1 is the highest)
Organism: Homo sapiens
Each line gives the genes, then the name.

COX7A2L, UQCRQ, MT-CO1, MT-CO3, UQCRB, UQCRC1 -> Complex 07840.1
NAT1, FTO -> Complex 07841.1
FNDC3B, ABCA7, TENT5A, FNDC3A -> Complex 07842.1
TNFSF13, YEATS4, ACTL6A, MYCL, NR2C1, MBTD1, VPS72, EPC2, JAZF1, NOPCHAP1, KAT5, EP400, DPCD, ACTR6, BRD8, EPC1, MEAF6, DMAP1, MRGBP, ING3, RUVBL2, RUVBL1, TRRAP -> Complex 07843.1
HOXC8, MAPK8IP2, PGAM5, MAPK8IP3, MAPK8IP1 -> Complex 07844.1
B4GALT5, CPD, HSPA13, DSC3, IL20RB, C5orf15, ABHD14A, TMEM59 -> Complex 07845.1
HNRNPA3, HNRNPA0, HNRNPD, PUM1, HNRNPAB, FAM120A -> Complex 07846.1
PPP1R7, CCDC181 -> Complex 07847.1
HNRNPCL1, SRSF10, SRSF9, SPEN, PRMT1, CAAP1, BCLAF1, THRAP3 -> Complex 07848.1
GATB, GUF1, AMACR -> Complex 07849.1
ZPR1, NEU4, RNF183 -> Complex 07850.1
CBX5, CBX1, CBX3, ZNF776, ADNP2, ZNF280C, SUV39H2 -> Complex 07851.1
CIAO1, MMS19 -> Complex 07852.1
B4GAT1, ADGRL1, ADGRL2, FAR2 -> Complex 07853.1
B3GALT2, IGF2R, PPT1, ABCE1 -> Complex 07854.1
KPNA5, RNMT, SPOP, KPNA6, RNGTT, KPNA1, SREK1IP1, NUP50 -> Complex 07855.1
PRKRA, CDK12 -> Complex 07856.1
WDTC1, TENT5A -> Complex 07857.1
GNMT, CCDC148, LACRT -> Complex 07858.1
PIP4K2B, PIP4K2C, DCUN1D1 -> Complex 07859.1
APOBEC3D, LARP4B -> Complex 07860.1
SLC35B2, TRPM7, CHCHD6, XPR1 -> Complex 07861.1
PEX19, MOSPD2, MUL1, MTARC2, QPCTL, C3orf18 -> Complex 07862.1
NUDT1, BTBD9 -> Complex 07863.1
TUBB4A, TUBB, FAS, CAD, DNAJA1, ARL2, RPS27, TUBA1B, TUBB3, CAPS, TUBA1A, TTC5, TBCD, TUBB6, TUBA4B -> Complex 07864.1
CTSV, S100A9, GM2A, ZIC1 -> Complex 07865.1
SLC17A2, ABCD4, KCNT2, ABCB9, UBQLN4, UBQLN2, RHBDD3 -> Complex 07866.1
VWA8, GATC, GATB, ALDH4A1, QRSL1, COQ6 -> Complex 07867.1
SC5D, C3AR1, VEZT, AGPAT4 -> Complex 07868.1
SIX1, EYA1 -> Complex 07869.1
UNG, COX7A2, UQCRFS1, LYRM7 -> Complex 07870.1
MT-ND6, FGFR1, FGFR2, FGFR3, SIRPA, ROR1, IGDCC3, SECTM1, JAM3, CLEC4A -> Complex 07871.1
MPDZ, NF2, AMOT, AMOTL1, PALS1, PATJ, AMOTL2 -> Complex 07872.1
RPS6KA5, MAPK4, ASTL -> Complex 07873.1
CASQ2, CCDC8, ZBTB21, ASB1 -> Complex 07874.1
ACYP2, IMPDH1, WHR1, QTGAL, RIMKLA, PAQR4, ARHGEF39, ARRDC2, SLC25A44, GUCD1, SDHC, SLC25A39, TRIM6, SETD4, MOK -> Complex 07875.1
ARHGAP32, SBF2, DNAJA4 -> Complex 07876.1
ENPP1, ST8SIA6, PTCH1, CHST3, GUCD1, PLXND1 -> Complex 07877.1
F13A1, CLEC3B, ALOX15, MBNL2, ABCA12, PDLIM2, COXFA4L3, MBNL1, DUOX1, MBNL3 -> Complex 07878.1
CES2, ANKRD9, SNX13 -> Complex 07879.1
